Relations of Homo sapiens TNFRSF17 in Comparative Toxicogenomics Database, through Pathway Commons

TNFRSF17 is affected by (-)-demecolcine [PMID 23649840]; Arsenic [PMID 24675094]; Arsenic Trioxide [PMID 17530438]; Vincristine [PMID 23649840]; Zinc deficiency [PMID 22171008]; benzo[a]pyrene [PMID 27901495]; ethyl methanesulfonate [PMID 23649840]; formaldehyde [PMID 23649840]; hydroxychloroquine [PMID 28863153]; methotrexate [PMID 28863153]; methyl methanesulfonate [PMID 23649840]; motexafin gadolinium [PMID 16357179]; nickel atom [PMID 23195993]; sulfasalazine [PMID 28863153]; tamibarotene [PMID 17229644]; zinc acetate [PMID 16357179].